MNXR162971: Threo isomer formation of fluvastatin

Reaction: Threo-isomer of fluvastain (MNXM1094292) = Fluvastatin (MNXM744699)
Not balanced or not checked.
Compounds:
- Threo-isomer of fluvastain (MNXM1094292; biggM:thrfvs)
- Fluvastatin (MNXM744699; biggM:fvs), C24H25FNNaO4, charge 0, SMILES CC(C)N1C2=CC=CC=C2C(C2=CC=C(F)C=C2)=C1C=CC(O)CC(O)CC(=O)O[Na]

The same reaction in each source database:
- BiGG THRFVShc (Threo isomer formation of fluvastatin): Threo-isomer of fluvastain = Fluvastatin
